MNXR166735: all-trans-retinyl ester 13-cis isomerohydrolase

Reaction: 13-cis-retinol (MNXM1363774) + a fatty acid (MNXM1371144) = an all-trans-retinyl ester (MNXM728433) + H2O (WATER)
Not balanced or not checked.
EC numbers: 3.1.1.90 (all-trans-retinyl ester 13-cis isomerohydrolase)

The same reaction in each source database:
- Rhea 31779: an all-trans-retinyl ester + H2O = 13-cis-retinol + a fatty acid + H(+)
